Organism: Homo sapiens

Steps in order:

(1) Extracellular KSPG translocates to the lysosome for degradation
As part of the natural turnover of GAGs, extracellular KSPGs translocate to the lysosome to be degraded. The translocation process is unsure but could be either endocytosis from outside the cell or autophagy from inside the cell (Winchester 2005).
Inputs: KSPG(2) [extracellular region]
Outputs: KSPG(2) [lysosomal lumen]
Where:
  KSPG(2) = any of KS(2)-ACAN, KS(2)-FMOD, KS(2)-KERA, KS(2)-LUM, KS(2)-OGN, KS(2)-OMD, KS(2)-PRELP
  KS(2)-ACAN: with N4-(N-acetylamino)glucosyl-L-asparagine
  KS(2)-FMOD: with N4-(N-acetylamino)glucosyl-L-asparagine
  KS(2)-KERA: with N4-(N-acetylamino)glucosyl-L-asparagine
  KS(2)-LUM: with N4-(N-acetylamino)glucosyl-L-asparagine
  KS(2)-OGN: with N4-(N-acetylamino)glucosyl-L-asparagine
  KS(2)-OMD: with N4-(N-acetylamino)glucosyl-L-asparagine
  KS(2)-PRELP: with N4-(N-acetylamino)glucosyl-L-asparagine
Evidence (PubMed): 15647514
Follows, from another pathway: KSPG is secreted from the cell
Next: step 2

(2) Unknown endo-β-galactosidase cleaves keratan chain
Keratan sulfate (KS) is cleaved from its KS proteoglycan (KSPG) by an as yet unknown endo-beta-galactosidase. It performs a similar function to beta-galactosidase GLB1 (Asp et al. 1969). A simplified version of KS is used to demonstrate cleavage reactions.
Inputs: H2O + KSPG(2)
Outputs: KS core proteins + Gal(S)-GlcNAc(S)-Gal-GlcNAc(S)-Gal
Compartment: lysosomal lumen
Enzyme or catalyst: keratan sulfate 1,4-beta-D-galactosidase, beta-galactosidase activity (EC 3.2.1.23)
Where:
  KS core proteins = any of N-glycan ACAN, N-glycan FMOD, N-glycan KERA, N-glycan LUM, N-glycan OGN, N-glycan OMD, N-glycan PRELP
  N-glycan ACAN: with N4-(N-acetylamino)glucosyl-L-asparagine
  N-glycan FMOD: with N4-(N-acetylamino)glucosyl-L-asparagine
  N-glycan KERA: with N4-(N-acetylamino)glucosyl-L-asparagine
  N-glycan LUM: with N4-(N-acetylamino)glucosyl-L-asparagine
  N-glycan OGN: with N4-(N-acetylamino)glucosyl-L-asparagine
  N-glycan OMD: with N4-(N-acetylamino)glucosyl-L-asparagine
  N-glycan PRELP: with N4-(N-acetylamino)glucosyl-L-asparagine
  Gal(S)-GlcNAc(S)-Gal-GlcNAc(S)-Gal = beta-D-Galp6S-(1->4)-beta-D-GlcpNAc6S-(1->3)-beta-D-Galp-(1->4)-beta-D-GlcpNAc6S-(1->3)-D-Galp
Evidence (PubMed): 5822067
Next: step 3

(3) GALNS oligomer hydrolyses sulfate from Gal6S in keratan sulfate
N-acetylgalactosamine 6-sulfate sulfatase (GALNS) hydrolyses sulfate from galactose 6-sulfate units of keratan sulfate (KS, shown here) and sulfate from N-acetyl-D-galactosamine 6-sulfate units of chondroitin sulfate (CS, not shown) (Lim & Horwitz 1981, Masue et al. 1991). GALNS is a homodimer with each monomer binding a Ca2+ cofactor (Rivera-Colón et al., 2012). The conversion to 3-oxoalanine (C-formylglycine, FGly) of a cysteine residue in eukaryotes, is critical for catalytic activity, based on similarity to the prototypical arylsulfatase ARSA (Chruszcz et al. 2003, Lukatela et al. 1998). Defects in GALNS cause mucopolysaccharidosis type IVA (MPSIVA, MIM:253000), also called Morquio A syndrome, a lysosomal storage disease characterized by intracellular accumulation of KS and CS (Fukuda et al. 1992).
Inputs: H2O + Gal(S)-GlcNAc(S)-Gal-GlcNAc(S)-Gal
Outputs: Gal-GlcNAc(S)-Gal-GlcNAc(S)-Gal + SO4(2-)
Compartment: lysosomal lumen
Enzyme or catalyst: GALNS dimer, N-acetylgalactosamine-6-sulfatase activity (EC 3.1.6.4)
Where:
  Gal-GlcNAc(S)-Gal-GlcNAc(S)-Gal = beta-D-Galp-(1->4)-beta-D-GlcpNAc6S-(1->3)-beta-D-Galp-(1->4)-beta-D-GlcpNAc6S-(1->3)-D-Galp
  SO4(2-) = sulfate
  GALNS dimer = complex of 2 GALNS:Ca2+
  GALNS:Ca2+ = complex of OxA-GALNS, Ca2+
  OxA-GALNS: with L-3-oxoalanine (Ser) at 79
Evidence (PubMed): 1794986, 22940367, 1522213, 7213753, 9521684, 12888274
Next: step 4

(4) GLB1 hydrolyses a glycosaminoglycan
Beta-galactosidase (GLB1) can cleave terminal galactose residues from glycosaminoglycans such as keratan sulfate (KS) (Asp et al. 1969). Defects in GLB1 cause the lysosomal storage diseases GM1 gangliosidosis (Yoshida et al. 1991) and Morquio syndrome type B (Oshima et al. 1991).
Inputs: H2O + Gal-GlcNAc(S)-Gal-GlcNAc(S)-Gal
Outputs: GlcNAc(S)-Gal-GlcNAc(S)-Gal + alpha-D-galactose
Compartment: lysosomal lumen
Enzyme or catalyst: BGAL, beta-galactosidase activity (EC 3.2.1.23)
Where:
  GlcNAc(S)-Gal-GlcNAc(S)-Gal = beta-D-GlcpNAc6S-(1->3)-beta-D-Galp-(1->4)-beta-D-GlcpNAc6S-(1->3)-D-Galp
  BGAL = any of GLB1 dimer, GLB1L, GLB1L2, GLB1L3
  GLB1 dimer = complex of 2 GLB1
Evidence (PubMed): 5822067, 1907800, 1928092
Next: step 5

(5) GNS:Ca2+ cleaves sulfate from GlcNAc-6-sulfate units of keratan sulfate
N-acetylglucosamine 6-sulfatase (GNS) is a lysosomal enzyme which degrades glycosaminoglycans such as heparan sulfate and keratan sulfate. GNS shows strong sequence similarity to other sulfatases such as the family of arylsulfatases.The post-translational modification to 3-oxo-alanine (formylglycine, FGly) of a cysteine residue is critical for catalytic activity, based on this similarity (Robertson et al. 1992, Robertson et al. 1988). Defects in GNS are the cause of mucopolysaccharidosis type IIID (MPSIIID, MIM:252940), also called Sanfilippo D syndrome (Valstar et al. 2010).
Inputs: GlcNAc(S)-Gal-GlcNAc(S)-Gal + H2O
Outputs: GlcNAc-Gal-GlcNAc(S)-Gal + SO4(2-)
Compartment: lysosomal lumen
Enzyme or catalyst: GNS:Ca2+, N-acetylglucosamine-6-sulfatase activity (EC 3.1.6.14)
Where:
  GlcNAc-Gal-GlcNAc(S)-Gal = beta-D-GlcpNAc-(1->3)-beta-D-Galp-(1->4)-beta-D-GlcpNAc6S-(1->3)-D-Galp
  GNS:Ca2+ = complex of Ca2+, OxA-GNS
  OxA-GNS: with L-3-oxoalanine (Ser) at 91
Evidence (PubMed): 1463457, 3196333, 20232353
Next: step 7, step 6

(6) HEXA cleaves the terminal GlcNAc from keratan sulfate
Beta-hexosaminidase (HEX) cleaves the terminal N-acetyl glucosamine (GlcNAc) from glucosaminoglycans (GAGs) and any other molecules containing a terminal GlcNAc. There are two forms of HEX: HEXA and B. The A form is a trimer of the subunits alpha, beta A and beta B. The B form is a tetramer of 2 beta A and 2 beta B subunits (O'Dowd et al. 1988). Defects in the two subunits cause lysosomal storage diseases marked by the accumulation of GM2 gangliosides in neuronal cells.
Inputs: GlcNAc-Gal-GlcNAc(S)-Gal + H2O
Outputs: Gal-GlcNAc(S)-Gal + GlcNAc
Compartment: lysosomal lumen
Enzyme or catalyst: bHEXA, beta-N-acetylhexosaminidase activity (EC 3.2.1.52)
Where:
  Gal-GlcNAc(S)-Gal = beta-D-Galp-(1->4)-beta-D-GlcpNAc6S-(1->3)-D-Galp
  GlcNAc = aldehydo-N-acetyl-D-glucosamine
  bHEXA = complex of HEXA dimer, HEXB dimer
  HEXA dimer = complex of 2 Mature HEXA
  Mature HEXA = complex of HEXA(88-528) {L-cystine (cross-link) at 104}, HEXA(23-73) {L-cystine (cross-link) at 58}
  HEXB dimer = complex of 2 Mature HEXB
  Mature HEXB = complex of HEXB(50-107) {L-cystine (cross-link) at 93}, HEXB(122-311) {L-cystine (cross-link) at 137, L-cystine (cross-link) at 309}, HEXB(316-556) {L-cystine (cross-link) at 360}
Evidence (PubMed): 2971395

(7) HEXB cleaves the terminal GlcNAc from keratan sulfate
Beta-hexosaminidase (HEX) cleaves the terminal N-acetyl glucosamine (GlcNAc) from glucosaminoglycans (GAGs) and any other molecules containing a terminal GlcNAc. There are two forms of HEX: HEXA and B. The A form is a trimer of the subunits alpha, beta A and beta B. The B form is a tetramer of 2 beta A and 2 beta B subunits (O'Dowd et al. 1988). Defects in the two subunits cause lysosomal storage diseases marked by the accumulation of GM2 gangliosides in neuronal cells.
Inputs: GlcNAc-Gal-GlcNAc(S)-Gal + H2O
Outputs: Gal-GlcNAc(S)-Gal + GlcNAc
Compartment: lysosomal lumen
Enzyme or catalyst: bHEXB, beta-N-acetylhexosaminidase activity (EC 3.2.1.52)
Where:
  bHEXB = complex of 2 HEXB dimer
Evidence (PubMed): 2971395

Participating genes (15): ACAN, FMOD, GALNS, GLB1, GLB1L, GLB1L2, GLB1L3, GNS, HEXA, HEXB, KERA, LUM, OGN, OMD, PRELP

These steps make up the pathway: Keratan sulfate degradation
Reactome R-HSA-2022857; GO: keratan sulfate proteoglycan catabolic process (GO:0042340)

Part of: Keratan sulfate/keratin metabolism

Keratan sulfate proteoglycans (KSPGs) are degraded in lysosomes as part of normal homeostasis of glycoproteins. Glycoproteins must be completely degraded to avoid undigested fragments building up and causing a variety of lysosomal storage diseases. KSPGs are Asn-linked glycoproteins and are acted upon by exo-glycosidases to release sugar monomers. The main steps of degradation are shown representing the types of cleavage reactions that occur so the full degradation of KS is not shown to avoid repetition. The proteolysis of the core protein of the glycoprotein is not shown here (Winchester 2005, Aronson & Kuranda 1989).
Evidence (PubMed): 15647514, 2531691